Organism: Arabidopsis thaliana
Source: PlantGSEA

Genes (12):
- ACS8 (1-amino-cyclopropane-1-carboxylate synthase 8)
- AT1G29010 (verprolin)
- AT2G34010 (verprolin)
- DUO1 (myb-like HTH transcriptional regulator family protein)
- MYB101 (myb domain protein 101)
- MYB104 (myb domain protein 104)
- MYB33 (myb domain protein 33)
- MYB65 (myb domain protein 65)
- MYB81 (myb domain protein 81)
- MYB97 (myb domain protein 97)
- OPT1 (oligopeptide transporter 1)
- SDG14 (SET domain protein 14)

Set: BREAKFIELD_PREDICTED_ATH-MIR159A
Predicted targets of ath-miR159a according to Breakfield et al., Genome Research 2011.
Collection: other
